Apoptotic DNA Fragmentation and Tissue Homeostasis
Source: PathBank, through Pathway Commons. Organism: Homo sapiens.
Genes (8): CAD, CASP3, CASP7, DFFA, GZMB, HMGB1, HMGB2, TOP2A
Pathway Commons derived these pairs by rule from the database's reactions. Any PMIDs belong to those reactions, and may not test the pair.

Binary relations derived from the pathway's reactions:
- Found in complexes with one another: CAD, HMGB1, HMGB2, TOP2A [PMID 12517784].
- Found in complexes with one another: CAD, DFFA.
- CAD interacts with CASP3 [PMID 11854437]; CASP7, DFFA, GZMB, HMGB1, HMGB2, TOP2A.
- CASP3 interacts with DFFA [PMID 11752060, 18723680, 25241761].
- CASP7 interacts with DFFA [PMID 10318789, 18723680].
- DFFA interacts with GZMB [PMID 11406587, 17283187]; HMGB1, HMGB2, TOP2A.